Drug: Amelometasone (JAN/INN)
KEGG drug D01156

Properties:
* Formula: C26H35FO6
* Exact mass: 462.2418
* Mol weight: 462.55

Efficacy:
* Anti-inflammatory

Cross-references:
* CAS: 123013-22-9
* PubChem: 7848219
* LigandBox: D01156
